Protein: GPR26 (G protein-coupled receptor 26)
Species: Homo sapiens
Database: PhosphoSitePlus regulatory sites
Protein type: GPCR, family 1; Membrane protein, integral; Membrane protein, multi-pass; Receptor, GPCR
UniProt: Q8NDV2

Modified sites with a known effect (1):
- K286 ubiquitylation: SKCLAYSkAASDPFV | function: protein degradation; ubiquitination | process: carcinogenesis, inhibited; cell growth, inhibited | note: K286R inhibited ubiquitylation, increased protein expression and induced an antitumor function in liver cancer cells. | PMID 33577134
